# HYCC2
Organism: Homo sapiens
Identifier: Q8IXS8
Protein name: Hyccin 2

Regulation collected from pathway and interaction resources:
FOXP3 (Forkhead box protein P3) regulates transcription of HYCC2 [HTRIdb; PMID 20554955]

Intercellular roles and location: adhesion, cell adhesion, intracellular, plasma membrane, transmembrane